Organism: Homo sapiens
Source: CORUM
Cell line: HeLa cells
Purification: anti bait coimmunoprecipitation; fluorescence microscopy
Reference: PMID 15988025

Subunits (2):
- NPAT (nuclear protein, coactivator of histone transcription): Protein NPAT
- HINFP (histone H4 transcription factor): Histone H4 transcription factor

Complex: HINFP-NPAT complex
The HINFP-NPAT complex links histone H4 gene expression at the G1/S phase transition to the cyclin E/CDK2 signaling pathway (PMID: 15988025).
Functions: nucleus; regulation of DNA-templated transcription; regulation of gene expression; regulation of cell cycle G1/S phase transition; regulation of mitotic cell cycle DNA replication; regulation of transcription regulatory region DNA binding
